Gene cluster studied by experiment.
Organism: Bacteroides thetaiotaomicron
Genome: AE015928.1, 4246707-4258987
Loci: BT_3309-BT_3314
Evidence: RT-PCR, enzyme activity assay
PMID: 28461332

Genes in order:

BT_3309, 1-1644 (+): signal transduction protein, HTH_7
BT_3310, 1854-4859 (+): transporter, TC 1.B.14.6.1
BT_3311, 4874-6394 (+): SusD homolog
BT_3312, 6453-7943 (+): CAZyme, GH30_3
BT_3313, 7966-9969 (+): hypothetical protein
BT_3314, 9987-12281 (+): CAZyme, GH3

Name of this entry: beta-glucan degradation locus of Bacteroides thetaiotaomicron (PUL0325).